MNXR97228: Dehydrodolichol diphosphate phosphatase (CHO)

Reaction: Dehydrodolichol diphosphate + H2O = Dehydrodolichol phosphate + phosphate
Not balanced or not checked.
Compounds:
- Dehydrodolichol diphosphate (MNXM148196; biggM:dedoldp)
- H2O (WATER; mnx:WATER), H2O, charge 0, SMILES [H]O[H]
- Dehydrodolichol phosphate (MNXM164728; biggM:dedolp)
- phosphate (MNXM9; chebi:43474), HO4P, charge -2, SMILES [H]OP(=O)([O-])[O-]

The same reaction in each source database:
- BiGG DEDOLP1 (Dehydrodolichol diphosphate phosphatase (CHO)): H+ + Phosphate + Dehydrodolichol phosphate = H2O H2O + Dehydrodolichol diphosphate
